Ortholog: menaquinone-specific isochorismate synthase
KEGG ortholog K02552
Symbol: menF
EC: 5.4.4.2

[Reactions catalysed]
- Chorismate <=> Isochorismate (R01717)

[Pathways]
- Ubiquinone and other terpenoid-quinone biosynthesis (map00130)
- Biosynthesis of siderophore group nonribosomal peptides (map01053)
- Metabolic pathways (map01100)
- Biosynthesis of secondary metabolites (map01110)
- Biosynthesis of cofactors (map01240)

[Modules]
- Menaquinone biosynthesis, chorismate (+ polyprenyl-PP) => menaquinol (M00116)
- Phylloquinone biosynthesis, chorismate (+ phytyl-PP) => phylloquinol (M00932)

[Functional classification]
- Enzymes > 5. Isomerases > 5.4  Intramolecular transferases > 5.4.4  Transferring hydroxy groups > 5.4.4.2  isochorismate synthase

[Genes in model organisms]
- Arabidopsis thaliana (thale cress): ICS2, EDS16
- Escherichia coli K-12 MG1655: menF
- Bacillus subtilis subsp. subtilis 168: menF
- Oryza sativa japonica (Japanese rice): OsICS
- Synechocystis sp. PCC 6803: entC

[Cross-references]
- COG: COG1169
- GO: 0008909

[References]
- Daruwala R et al. A new isochorismate synthase specifically involved in menaquinone (vitamin K2) biosynthesis encoded by the menF gene. FEMS Microbiol Lett 140:159-63 (1996) PMID:8764478
